# chlorotonil A
Type: natural product

Targets:
-  (pIC50 7.7; plasmodium falciparum dd2; PMID 25114138)
-  (pIC50 7.5; plasmodium falciparum 3d7; using an in vitro bioluminescence assay; PMID 25114138)
-  (pIC50 8.0; plasmodium falciparum 3d7; PMID 25114138)